Organism: Xanthomonas campestris pv. campestris str. ATCC 33913
Source: RegPrecise 3
Regulator type: Transcription factor
Regulation mode: repressor
Size: 5 genes in 2 operons
Method: comparative genomics reconstruction; positions are relative to the first gene's start codon

Regulated operons:
- bioB-bioF-XAC0386-bioH. Site: CTGTAAACC-(16)-AGTTGACAG at -93 (score 8.4). Genes: bioB (XCC0388): Biotin synthase (EC 2.8.1.6); bioF (XCC0387): 8-amino-7-oxononanoate synthase (EC 2.3.1.47); XAC0386 (XCC0386): hypothetical protein; bioH (XCC0385): Biotin synthesis protein bioH.
- COG1040. Site: CTGTCAACT-(16)-GGTTTACAG at 16 (score 8.4). Genes: COG1040 (XCC0389): competence protein F.

Regulon: BirA regulon
Biological process: Biotin biosynthesis
Effector: Biotin
Regulator family: BirA
Regulator locus tag: XCC3938
Regulog: BirA - Xanthomonadales
